The transcriptional and metabolic adjustments of lignin biosynthesis in 4cl1 mutants
Compensatory Guaiacyl Lignin Biosynthesis at the Expense of Syringyl Lignin in 4CL1-Knockout Poplar. Chung-Jui Tsai, et al. Plant Physiol. 2020 May;183(1):123-136. PMC7210618, F6

Schematic of the transcriptional and metabolic adjustments of lignin biosynthesis in 4cl1 mutants. A, The major monolignol biosynthetic routes are shown with relevant pathway steps and intermediates discussed in this study. Red and blue fonts indicate higher and lower abundances, respectively, in the 4cl1 mutants. The slightly reduced G-lignin is shown in black to contrast with the drastically reduced S-lignin in blue. Orange background shading depicts the pathway flows, with thickness representing relative transcript and metabolite level changes detected in the mutants. B and C, Coexpression module assignments for lignin pathway genes and TFs in control (B) and mutant (C) networks. Genes are arranged and color-coded by modules they were assigned to, and red and blue text in C indicates up- or downregulation in the mutants, respectively. Abbreviations are the same as in .

Text mining of the figure suggests these Homo sapiens genes: CSE1L, CTSC, AURKB, COMT
